Text mining of the figure suggests these Homo sapiens genes: HMGB1, CUL3, KEAP1, PPARA, NLRP3, MTOR, CYP3A4, CYP2E1, SIRT1, SIRT4, GCLM, NQO1, FOXO1, SOD2

Caption: Role of oxidative stress in sepsis-induced acute liver injury (SALI). Oxidative damage plays a central role in the pathogenesis of SALI. Reactive oxygen species (ROS) activate the nuclear factor κB (NF-κB) pathway, leading to inflammatory cytokine production. Nuclear factor erythroid 2-related factor 2 (Nrf-2) dissociates from Kelch-like ECH-associated protein 1 (KEAP1) and translocate to the nucleus to activate antioxidant genes. Mitochondrial dysfunction, particularly damage to the electron transport chain, increases ROS production, leading to liver injury. The inhibition of autophagic flow due to oxidative stress exacerbates liver injury. Cytochrome P450 (CYP) enzymes contribute to ROS production and inflammation in the liver. I–IV: mitochondrial electron transport chain complexes I–IV, namely NADH:ubiquinone oxidoreductase, succinate dehydrogenase, ubiquinol:cytochrome c (Cyt c) oxidoreductase, and Cyt c oxidase, respectively. AST: aspartate aminotransferase; ALT: alanine aminotransferase; HMGB1: high-mobility group box 1; TNF-α: tumor necrosis factor α; IL-6/1β: interleukin-6/1β; MAPK: mitogen-activated protein kinase; NLRP3: NLR family pyrin domain-containing 3; CUL3: cullin 3; PI3K: phosphoinositide 3-kinase; Akt: protein kinase B; PPAR: peroxisome proliferator-activated receptor; ARE: antioxidant response element; GCLM: glutamate-cysteine ligase regulatory subunit; NQO-1: NAD(P)H:quinone oxidoreductase-1; SIRT: sirtuin; FOXO1: forkhead box O1; Ac: acetylation; SOD2: superoxide dismutase 2; AMPK: adenosine monophosphate (AMP)-activated protein kinase; mTOR: mammalian target of rapamycin; NADPH: nicotinamide adenine dinucleotide (NAD) phosphate (reduced form); Gln: glutamine; HSP: heat shock protein; ADP: adenosine diphosphate; ATP: adenosine triphosphate
Paper: Role of oxidative stress in sepsis: Mechanisms, pathways, and therapeutic strategies. Xin-Ru Yang, et al. J Pharm Anal. 2026 Apr;16(4). PMC13091083, F4
Pathway figure: Oxidative stress in sepsis-induced acute liver injury (SALI)
